Caption: The biosynthetic pathway of tanshinones in S. miltiorrhiza. Solid arrows denote the known steps, dashed arrows denote the hypothetical steps, and the red arrow indicates the step will be elucidated in present study. The promiscuity of identified CYPs suggests a metabolic grid architecture for diterpenoid biosynthesis.
Paper: A 2-oxoglutarate-dependent dioxygenase converts dihydrofuran to furan in Salvia diterpenoids. Jiao-Jiao Song, et al. Plant Physiol. 2022 Mar;188(3):1496-1506. PMC8896610, F1
Pathway figure: 2-oxoglutarate-dependent dioxygenase converts dihydrofuran to furan in Salvia diterpenoids
